Reaction: H+ + NADPH + 24,25-Dihydrolanosterol <-> NADP+ + 4alpha-Methylcholesta-8-en-3beta-ol (SABIO-RK)